tetracycline and oxytetracycline biosynthesis

9 reactions in ModelSEED biochemistry, ordered through shared intermediates.

1. 6-methylpretetramide,NADPH:oxygen oxidoreductase (4-hydroxylating) (rxn14053): NADPH + O2 + H+ + 6-Methylpretetramide => H2O + NADP + 4-Hydroxy-6-methylpretetramide. EC 1.14.-.-, 1.14.13.232
2. 4-hydroxy-6-methylpretetramide,NADPH:oxygen oxidoreductase (12a-hydroxylating) (rxn14292): NADPH + O2 + H+ + 4-Hydroxy-6-methylpretetramide => H2O + NADP + 4-Dedimethylamino-4-oxo-anhydrotetracycline. EC 1.14.-.-, 1.14.13.233
3. unnamed reaction (rxn42948): H+ + 4-Dedimethylamino-4-oxo-anhydrotetracycline + Aminated-Amine-Donors <=> 4-Dedimethyl-6-dehydro-anhydrotetracycline + Deaminated-Amine-Donors. EC 2.6.1.M2
4. unnamed reaction (rxn41754): S-Adenosyl-L-methionine + 4-Dedimethyl-6-dehydro-anhydrotetracycline <=> S-Adenosyl-homocysteine + H+ + (4S,4aS,12aS)-3,10,11,12a-tetrahydroxy-6-methyl-4-(methylamino)-1,12-dioxo-4a,5-dihydro-4H-tetracene-2-carboxamide. EC 2.1.1.335
5. unnamed reaction (rxn48008): S-Adenosyl-L-methionine + (4S,4aS,12aS)-3,10,11,12a-tetrahydroxy-6-methyl-4-(methylamino)-1,12-dioxo-4a,5-dihydro-4H-tetracene-2-carboxamide <=> S-Adenosyl-homocysteine + H+ + Anhydrotetracycline
6. anhydrotetracycline,NADPH:oxygen oxidoreductase (6-hydroxylating) (rxn02851): NADPH + O2 + H+ + Anhydrotetracycline => H2O + NADP + 12-Dehydrotetracycline. EC 1.14.13.38
7. unnamed reaction (rxn41977): 12-Dehydrotetracycline + Reduced-Factor-F420 <=> Tetracycline + Oxidized-Factor-F420. EC 1.3.98.4
8. unnamed reaction (rxn44542): NADPH + O2 + H+ + 12-Dehydrotetracycline => H2O + NADP + 5a,11a-Dehydrooxytetracycline. EC 1.14.13.234
9. unnamed reaction (rxn45932): 5a,11a-Dehydrooxytetracycline + Reduced-Factor-F420 <=> Oxytetracycline + Oxidized-Factor-F420

Classes: Antibiotic Biosynthesis; Secondary Metabolite Biosynthesis

Contained in: superpathway of tetracycline and oxytetracycline biosynthesis